FANCL (Homo sapiens): relations recorded in Comparative Toxicogenomics Database
Gene-to-gene relations here were derived automatically, often by joining two papers through a shared chemical. They need not mean that one gene acts on the other.

FANCL has its expression controlled by PPARA [PMID 19710929].
FANCL has its state changed by AQP7 [PMID 11972053, 28535027]; AQP9 [PMID 11972053, 19341753, 28535027]; AS3MT [PMID 28535027, 28537708]; CTSL [PMID 23968587, 28535027]; GSTO1 [PMID 16930657, 28535027]; PNP [PMID 12928150, 19248796, 28535027]; SLCO1B1 [PMID 16479312, 28535027].
FANCL is affected by 2,3,7,8-tetrachlorodibenzodioxine [PMID 21570461, 22574217]; 2-methylcholine [PMID 21179406]; CGP 52608 [PMID 28238834]; Enterolactone [PMID 19167446]; Gold [PMID 25523186]; L-ascorbic acid [PMID 26424790]; N(alpha)-methyl-L-tryptophan [PMID 31054353]; Resveratrol [PMID 19167446]; arsenite(3-); atrazine [PMID 22378314]; benzo[a]pyrene [PMID 20106945, 21632981, 22228805, 26238291, 32234424]; bisphenol A [PMID 21786754, 29275510, 30816183, 30903817, 32528016]; carbamazepine [PMID 24752500]; cobalt dichloride [PMID 19376846]; coumestrol [PMID 19167446]; cyclosporin A [PMID 20106945, 25562108]; dexamethasone [PMID 26424790]; diclofenac [PMID 24752500]; dicrotophos [PMID 28302478]; doxorubicin [PMID 29803840]; glycerol 2-phosphate [PMID 26424790]; isobutanol [PMID 29432896]; leflunomide [PMID 28988120]; nickel dichloride [PMID 17312168]; paracetamol [PMID 21420995].
FANCL is affected by pirinixic acid [PMID 19710929]; piroxicam [PMID 21858171]; quercetin [PMID 21632981]; resorcinol [PMID 22623647]; sodium dodecyl sulfate [PMID 31734321]; sunitinib [PMID 31533062]; troglitazone [PMID 19140230]; valproic acid [PMID 19101580].
FANCL is in a complex with RORA.